Ubiquinone biosynthesis in Alteromonas mediterranea (strain DSM 17117 / CIP 110805 / LMG 28347 / Deep ecotype)

Class: Cofactor biosynthesis

Member: 3-octaprenyl-4-hydroxybenzoate carboxy-lyase, gene ubiD1 (MADE_1017860), UniProt B4RY55, EC 4.1.1.98
  a 4-hydroxy-3-(all-trans-polyprenyl)benzoate + H(+) = a 2-(all-trans-polyprenyl)phenol + CO2 [RHEA:41680]
  Cofactors: prenylated FMN, Mn(2+)
  Location: Cell membrane; Peripheral membrane protein
  Evidence for the pathway: by sequence model
